MNXR137260: Hydroxyacylglutathione hydrolase, cytoplasmic isozyme

Reaction: (R)-S-lactoylglutathione (MNXM1093274) + H2O (WATER) = H(+) (MNXM1) + glutathione (MNXM490899) + lactate (MNXM733758)
Mass and charge balanced.
Compounds:
- (R)-S-lactoylglutathione (MNXM1093274; chebi:57474), C13H20N3O8S, charge -1, SMILES C[C@@H](O)C(=O)SC[C@H](NC(=O)CC[C@H]([NH3+])C(=O)[O-])C(=O)NCC(=O)[O-]
- H2O (WATER; mnx:WATER), H2O, charge 0, SMILES [H]O[H]
- H(+) (MNXM1; mnx:PROTON), H, charge 1, SMILES [H+]
- glutathione (MNXM490899; chebi:57925), C10H16N3O6S, charge -1, SMILES [NH3+][C@@H](CCC(=O)N[C@@H](CS)C(=O)NCC(=O)[O-])C(=O)[O-]
- lactate (MNXM733758; chebi:24996), C3H5O3, charge -1, SMILES CC(O)C(=O)[O-]

The same reaction in each source database:
- ModelSEED rxn12983 (Hydroxyacylglutathione hydrolase, cytoplasmic isozyme; GLO2; Hydroxyacylglutathione hydrolase; Hydroxyacylglutathione hydrolase, isozyme): H2O + (R)-S-Lactoylglutathione = GSH + H+ + Lactate
- ModelSEED rxn30133 (Hydroxyacylglutathione hydrolase, mitochondrial; GLO4; Hydroxyacylglutathione hydrolase; Hydroxyacylglutathione hydrolase, isozyme): H2O + (R)-S-Lactoylglutathione = GSH + H+ + Lactate
